Organism: Homo sapiens
Source: PhosphoSitePlus regulatory sites

Modified sites with a known effect (12):
- S6 phosphorylation: __MAMTGsTPCSSMS | function: enzymatic activity, inhibited; phosphorylation | process: signaling pathway regulation | note: induces JNK phosphorylation, regulates cell death through JNK signaling | PMID 22142472
- T7 phosphorylation: _MAMTGStPCSSMSN | function: molecular association, regulation; intracellular localization; enzymatic activity, inhibited; protein conformation; phosphorylation | process: cell cycle regulation; cytoskeletal reorganization; signaling pathway regulation | protein binding: MOB1A (disrupted); HCCA2 (induced) | note: induces JNK phosphorylation, regulates cell death through JNK signaling; regulation of spindle orientation, cortical localization of LGN-NuMA | PMID 22142472; 26057687
- S10 phosphorylation: MTGSTPCsSMSNHTK | function: enzymatic activity, inhibited; phosphorylation | process: signaling pathway regulation | note: primes phosphorylation at S6 and T7, induces JNK phosphorylation, regulates cell death through JNK signaling | PMID 22142472
- S11 phosphorylation: TGSTPCSsMSNHTKE | function: enzymatic activity, inhibited; phosphorylation | process: signaling pathway regulation | note: primes phosphorylation at S6 and T7, induces JNK phosphorylation, regulates cell death through JNK signaling | PMID 22142472
- Y31 phosphorylation: KVTLENFySNLIAQH | function: molecular association, regulation; phosphorylation | process: cytoskeletal reorganization | protein binding: MOB1A (induced); MOB1B (effect not reported) | note: NDR1 Y31A and Y74A mutants showed highly decreased T444 phosphorylation and centrosome amplification. | PMID 19836237
- T74 phosphorylation: SAHARKEtEFLRLKR | function: molecular association, regulation; phosphorylation | process: cytoskeletal reorganization | protein binding: MOB1A (induced); S100B (induced); MOB1B (effect not reported) | note: NDR1 Y31A and Y74A mutants showed highly decreased T444 phosphorylation and centrosome amplification. | PMID 12493777; 19836237
- S91 phosphorylation: LGLEDFEsLKVIGRG | domain Pkinase | function: protein stabilization | process: signaling pathway regulation | PMID 31690749
- T183 phosphorylation: TLLMKKDtLTEEETQ | domain Pkinase | function: molecular association, regulation; intracellular localization; enzymatic activity, inhibited; protein conformation | process: cell cycle regulation; cytoskeletal reorganization | protein binding: MOB1A (disrupted); HCCA2 (induced) | note: regulation of spindle orientation, cortical localization of LGN-NuMA | PMID 26057687
- S281 phosphorylation: NRRQLAFsTVGTPDY | domain Pkinase | function: activity, induced; molecular association, regulation; intracellular localization; phosphorylation; enzymatic activity, induced | process: cytoskeletal reorganization; signaling pathway regulation | protein binding: MOBP (induced); CCND1 (induced) | note: reduction in dendritic branching and length ; in glucose starvation | PMID 12493777; 16135814; 22445341; 23897809; 31679687
- T282 phosphorylation: RRQLAFStVGTPDYI | domain Pkinase | function: activity, induced | process: signaling pathway regulation | note: in glucose starvation | PMID 31679687
- T407 phosphorylation: EIKSIDDtSNFDEFP | domain Pkinase_C | function: molecular association, regulation; intracellular localization; enzymatic activity, inhibited; protein conformation | process: cell cycle regulation; cytoskeletal reorganization | protein binding: MOB1A (disrupted); HCCA2 (induced) | note: regulation of spindle orientation, cortical localization of LGN-NuMA | PMID 26057687
- T444 phosphorylation: DWVFINYtYKRFEGL | domain Pkinase_C | function: molecular association, regulation; phosphorylation; enzymatic activity, induced | process: cell cycle regulation; cytoskeletal reorganization | protein binding: MOB1A (induced); CCND1 (induced); MOB1B (effect not reported) | note: reduction in dendritic branching and length ; lower level of T444 phosphorylation in mitosis; NDR1 Y31A and Y74A mutants showed highly decreased T444 phosphorylation and centrosome amplification. | PMID 12493777; 19836237; 22445341; 23897809; 26057687

Protein: STK38 (serine/threonine kinase 38)
Protein type: EC 2.7.11.1; KINASE; Kinase, protein; Protein kinase, AGC; Protein kinase, Ser/Thr (non-receptor)
UniProt: Q15208
